Organism: Mus musculus

Receptors in cell-cell communication lists:
1. Fcer2a: listed by ConnectomeDB2025; inferred from the human pair; PMID 1386409

Ligand: Cr2
Protein name: Complement receptor type 2